Caption: Upon exposure to 50 μM TCS for 12 h, PC12 cells viability was decreased (A), and ROS production was increased (B). Both antiapoptotic proteins mTOR and Akt (C) display decreased phosphorylation. We also observed increased phosphorylation of p38 MAPK (D), which has been shown to participate in apoptosis. Due to increased expression of Bax (E), it is likely that apoptosis takes place. Treatment with N-acetyl cysteine (NAC) decreased ROS in this model (F). However it remains to be determined whether oxidative stress plays a role in the alterations observed in this study (G).
Paper: Triclosan induces PC12 cells injury is accompanied by inhibition of AKT/mTOR and activation of p38 pathway. Shao-Jun Li, et al. Neurotoxicology. ;74:221-229. PMC6750987, F6
Pathway figure: Triclosan induces PC12 cells injury is accompanied by inhibition of AKT/mTOR and activation of p38 pathway
